Illustrates the interplay between gut microbiota, ImP production, and cardiometabolic diseases
Gut microbiota-derived imidazole propionate: an emerging target for the prevention and treatment of cardiometabolic diseases. Yan Zeng, et al. Front Endocrinol (Lausanne). 2025;16(NA). PMC11872695, F1

Illustrates the interplay between gut microbiota, ImP production, and cardiometabolic diseases. Epidemiological studies have identified a strong association between elevated ImP levels and an increased risk of onset of T2D and obesity, exacerbation of kidney traits in CKD, progression of atherosclerotic plaques, and elevated mortality rates in HF. ImP is a microbial metabolite derived from histidine via urocanate reductase, an enzyme encoded by the UrdA gene. This pathway is predominantly associated with certain gut bacteria. ImP may contribute to the heightened risk of cardiometabolic diseases through mechanisms such as impaired intestinal barrier function, activation of the p38γ/p62/mTORC1 signaling pathway, promoting systemic inflammation, and impairing cardiac and renal function. CKD, chronic kidney disease; eGFR, estimated glomerular filtration rate; HF, heart failure; ImP, imidazole propionate; IRS1, insulin receptor substrates 1; IRS2, insulin receptor substrates 2; MT, mitochondria; mTORC1, mechanistic target of rapamycin complex 1; NAFLD, non-alcoholic fatty liver disease; SCFAs, short-chain fatty acids; T2D, type 2 diabetes; UAC, urinary albumin-to-creatinine

Text mining of the figure suggests these Homo sapiens genes: CX3CL1, FGF21, IRS2, EGFR
